Herrgård2008_MetabolicNetwork_Yeast (BioModels MODEL0072364382): Pentose Phosphate Pathway
Organism: Saccharomyces cerevisiae
22 reactions.

reaction | equation | compartment | EC | gene rule | PMID
432: Deoxyribokinase | ATP + Deoxyribose ⇌ 2-Deoxy-D-ribose 5-phosphate + ADP + H+ | cytoplasm | 2.7.1.15 | - | -
606: glucose 6-phosphate dehydrogenase, endoplasmic reticulum | D-Glucose 6-phosphate + NADP+ ⇌ 6-phospho-D-glucono-1,5-lactone + H+ + NADPH | endoplasmic reticulum | - | - | -
1026: phosphoglucomutase | D-Glucose 1-phosphate ⇌ D-Glucose 6-phosphate | cytoplasm | 5.4.2.2 | - | 8119301
605: glucose 6-phosphate dehydrogenase | D-Glucose 6-phosphate + NADP+ ⇌ 6-phospho-D-glucono-1,5-lactone + H+ + NADPH | cytoplasm | 1.1.1.49 | - | 2269430
1024: 6-phosphogluconolactonase | 6-phospho-D-glucono-1,5-lactone + H2O ⇌ 6-Phospho-D-gluconate + H+ | cytoplasm | 3.1.1.31 | - | 14454532
683: phosphogluconate dehydrogenase | 6-Phospho-D-gluconate + NADP+ ⇌ CO2 + NADPH + D-Ribulose 5-phosphate | cytoplasm | 1.1.1.44 | - | 24626
1150: ribulose 5-phosphate 3-epimerase | D-Ribulose 5-phosphate ⇌ D-Xylulose 5-phosphate | cytoplasm | 5.1.3.1 | - | 9032985
1235: transketolase | alpha-D-Ribose 5-phosphate + D-Xylulose 5-phosphate ⇌ Glyceraldehyde 3-phosphate + Sedoheptulose 7-phosphate | cytoplasm | 2.2.1.1 | - | 8268320
1207: transaldolase | Glyceraldehyde 3-phosphate + Sedoheptulose 7-phosphate ⇌ D-Erythrose 4-phosphate + D-Fructose 6-phosphate | cytoplasm | 2.2.1.2 | - | 8300619
1236: transketolase | D-Erythrose 4-phosphate + D-Xylulose 5-phosphate ⇌ D-Fructose 6-phosphate + Glyceraldehyde 3-phosphate | cytoplasm | 2.2.1.1 | - | -
1727: transaldolase | Glyceraldehyde 3-phosphate + Sedoheptulose 7-phosphate ⇌ D-Erythrose 4-phosphate + D-Fructose 6-phosphate | cytoplasm | 2.2.1.2 | - | 8300619
1737: transketolase | D-Erythrose 4-phosphate + D-Xylulose 5-phosphate ⇌ D-Fructose 6-phosphate + Glyceraldehyde 3-phosphate | cytoplasm | 2.2.1.1 | - | -
1736: transketolase | alpha-D-Ribose 5-phosphate + D-Xylulose 5-phosphate ⇌ Glyceraldehyde 3-phosphate + Sedoheptulose 7-phosphate | cytoplasm | 2.2.1.1 | - | 8268320
1151: ribose-5-phosphate isomerase | alpha-D-Ribose 5-phosphate ⇌ D-Ribulose 5-phosphate | cytoplasm | 5.3.1.6 | - | 9763699
1535: phosphogluconate dehydrogenase | 6-Phospho-D-gluconate + NADP+ ⇌ CO2 + NADPH + D-Ribulose 5-phosphate | cytoplasm | 1.1.1.44 | - | 24626
1652: 6-phosphogluconolactonase | 6-phospho-D-glucono-1,5-lactone + H2O ⇌ 6-Phospho-D-gluconate + H+ | cytoplasm | 3.1.1.31 | - | 14454532
1653: 6-phosphogluconolactonase | 6-phospho-D-glucono-1,5-lactone + H2O ⇌ 6-Phospho-D-gluconate + H+ | cytoplasm | 3.1.1.31 | - | 14454532
1654: 6-phosphogluconolactonase | 6-phospho-D-glucono-1,5-lactone + H2O ⇌ 6-Phospho-D-gluconate + H+ | cytoplasm | 3.1.1.31 | - | 14454532
1657: phosphoglucomutase | D-Glucose 1-phosphate ⇌ D-Glucose 6-phosphate | cytoplasm | 5.4.2.2 | - | 8119301
1060: phosphopentomutase | alpha-D-Ribose 1-phosphate ⇌ alpha-D-Ribose 5-phosphate | cytoplasm | 5.4.2.2 | - | -
1133: ribokinase | ATP + D-Ribose ⇌ ADP + H+ + alpha-D-Ribose 5-phosphate | cytoplasm | 2.7.1.15 | - | 1964349
1669: phosphopentomutase | alpha-D-Ribose 1-phosphate ⇌ alpha-D-Ribose 5-phosphate | cytoplasm | 5.4.2.2 | - | -